4-hydroxylamino-2,6-dinitrotoluene + UDP-alpha-D-glucose = 4-hydroxylamino-2,6-dinitrotoluene-3C-beta-D-glucoside + UDP + H(+)
Rhea reaction RHEA:80483

Left side:
- 4-hydroxylamino-2,6-dinitrotoluene: CHEBI:20408; formula C7H7N3O5, charge 0; SMILES Cc1c([N+](=O)[O-])cc(NO)cc1[N+](=O)[O-]
- UDP-alpha-D-glucose [UDP-α-D-glucose(2−)]: CHEBI:58885; formula C15H22N2O17P2, charge -2; SMILES O=c1ccn([C@@H]2O[C@H](COP(=O)([O-])OP(=O)([O-])O[C@H]3O[C@H](CO)[C@@H](O)[C@H](O)[C@H]3O)[C@@H](O)[C@H]2O)c(=O)[nH]1
Right side:
- 4-hydroxylamino-2,6-dinitrotoluene-3C-beta-D-glucoside [4-hydroxylamino-2,6-dinitrotoluene-3C-β-D-glucoside]: CHEBI:231526; formula C13H17N3O10, charge 0; SMILES Cc1c([N+](=O)[O-])cc(NO)c([C@@H]2O[C@H](CO)[C@@H](O)[C@H](O)[C@H]2O)c1[N+](=O)[O-]
- UDP [UDP(3−)]: CHEBI:58223; formula C9H11N2O12P2, charge -3; SMILES O=c1ccn([C@@H]2O[C@H](COP(=O)([O-])OP(=O)([O-])[O-])[C@@H](O)[C@H]2O)c(=O)[nH]1
- H(+) [hydron]: CHEBI:15378; formula H, charge 1; SMILES [H+]
Reaction SMILES (left to right): CC1=C([N+](=O)[O-])C=C(NO)C=C1[N+](=O)[O-].O=C1C=CN([C@@H]2O[C@H](COP(=O)([O-])OP(=O)([O-])O[C@H]3O[C@H](CO)[C@@H](O)[C@H](O)[C@H]3O)[C@@H](O)[C@H]2O)C(=O)N1>>CC1=C([N+](=O)[O-])C([C@@H]2O[C@H](CO)[C@@H](O)[C@H](O)[C@H]2O)=C(NO)C=C1[N+](=O)[O-].O=C1C=CN([C@@H]2O[C@H](COP(=O)([O-])OP(=O)([O-])[O-])[C@@H](O)[C@H]2O)C(=O)N1.[H+]
Status: approved, chemically balanced.
Cross-references: MetaCyc RXN-9749

Literature: PMID:18702669
